MNXR157391: Fatty Acid Beta Oxidation (C22:6->C20:5), Mitochondrial

Reaction: NADH + acetyl-CoA + (5Z,8Z,11Z,14Z,17Z)-eicosapentaenoyl-CoA + H(+) = CoA + 2,7,10,13,16,19-Docosahexenoyl Coenzyme A + NAD(+) + H2O
Mass and charge balanced.
Compounds:
- NADH (MNXM10; chebi:57945), C21H27N7O14P2, charge -2, SMILES NC(=O)C1=CN([C@@H]2O[C@H](COP(=O)([O-])OP(=O)([O-])OC[C@H]3O[C@@H](N4C=NC5=C4N=CN=C5N)[C@H](O)[C@@H]3O)[C@@H](O)[C@H]2O)C=CC1
- acetyl-CoA (MNXM1104266; chebi:57288), C23H34N7O17P3S, charge -4, SMILES CC(=O)SCCNC(=O)CCNC(=O)[C@H](O)C(C)(C)COP(=O)([O-])OP(=O)([O-])OC[C@H]1O[C@@H](N2C=NC3=C2N=CN=C3N)[C@H](O)[C@@H]1OP(=O)([O-])[O-]
- (5Z,8Z,11Z,14Z,17Z)-eicosapentaenoyl-CoA (MNXM1105681; chebi:73862), C41H60N7O17P3S, charge -4, SMILES CC/C=C\C/C=C\C/C=C\C/C=C\C/C=C\CCCC(=O)SCCNC(=O)CCNC(=O)[C@H](O)C(C)(C)COP(=O)([O-])OP(=O)([O-])OC[C@H]1O[C@@H](N2C=NC3=C2N=CN=C3N)[C@H](O)[C@@H]1OP(=O)([O-])[O-]
- H(+) (MNXM1; mnx:PROTON), H, charge 1, SMILES [H+]
- CoA (MNXM727276; chebi:57287), C21H32N7O16P3S, charge -4, SMILES CC(C)(COP(=O)([O-])OP(=O)([O-])OC[C@H]1O[C@@H](N2C=NC3=C2N=CN=C3N)[C@H](O)[C@@H]1OP(=O)([O-])[O-])[C@@H](O)C(=O)NCCC(=O)NCCS
- 2,7,10,13,16,19-Docosahexenoyl Coenzyme A (MNXM744410; biggM:2docohexecoa), C43H62N7O17P3S, charge -4, SMILES CC/C=C/C/C=C/C/C=C/C/C=C/C/C=C/CCC/C=C/C(=O)SCCNC(=O)CCNC(=O)[C@H](O)C(C)(C)COP(=O)([O-])OP(=O)([O-])OC[C@H]1O[C@@H](N2C=NC3=C(N)N=CN=C32)[C@H](O)[C@@H]1OP(=O)([O-])[O-]
- NAD(+) (MNXM8; chebi:57540), C21H26N7O14P2, charge -1, SMILES NC(=O)C1=CC=C[N+]([C@@H]2O[C@H](COP(=O)([O-])OP(=O)([O-])OC[C@H]3O[C@@H](N4C=NC5=C4N=CN=C5N)[C@H](O)[C@@H]3O)[C@@H](O)[C@H]2O)=C1
- H2O (WATER; mnx:WATER), H2O, charge 0, SMILES [H]O[H]

The same reaction in each source database:
- BiGG FAOXC226C205m (Fatty Acid Beta Oxidation (C22:6->C20:5), Mitochondrial): Acetyl-CoA + H+ + Nicotinamide adenine dinucleotide - reduced + 5,8,11,14,17-Eicosapentenoyl Coenzyme A = Coenzyme A + H2O H2O + Nicotinamide adenine dinucleotide + 2,7,10,13,16,19-Docosahexenoyl Coenzyme A
